ddc (ZFIN:ZDB-GENE-040426-2656)
GO-CAM causal activity model. Organism: Danio rerio.

Annotated activities:
- ddc acts causally upstream of or within brain development [PMID 23940784]